# rno-miR-676

Organism: Rattus norvegicus
Source: miRTarBase
Content: experimentally tested microRNA to target interactions; genes are those of the organism named

Tested and not found to be a functional target (1):
- Bcl2l2 (Bcl2-like 2): Luciferase reporter assay, qRT-PCR, Western blot; PMID 25783478
